Relations of Homo sapiens GMPS in PathBank, through Pathway Commons
Pathway Commons derived these pairs by rule from the database's reactions. Any PMIDs belong to those reactions, and may not test the pair.

GMPS catalyses a step that follows the step catalysed by ASNS; ASRGL1; CTH; DCTD; FTCD; GNPDA1; HAL; MAOA; SDS [PMID 34392, 4073493, 6151837, 7696329, 11322891, 12545200 and 1 more]; SLC1A5 [PMID 7706277, 8089153, 8702519, 10698697, 14530974, 23816837]; UPB1.
GMPS catalyses a step that precedes the step catalysed by ACSS1 [PMID 1924964, 2009071, 2884217, 7341659, 10843999, 11150295]; ACSS2; ACSS3; ASNS; DARS1 [PMID 7706277, 8089153, 8188258, 23816837]; ENPP1; EPRS1 [PMID 7706277, 8089153, 8188258, 23816837]; FPGS [PMID 1409616, 7706277, 8089153, 8662720, 10777604, 23816837]; FTCD; GOT1 [PMID 2225456, 3346220, 6930651, 7113743, 7460273, 8089153 and 2 more]; NARS1; SEPHS2; TAT.